Curated chemical-gene interactions, Comparative Toxicogenomics Database
Organism: organism not stated

Interactions in context:
- the compound binds to and results in decreased activity of PLK1 protein (PMID 22890557)

Compound: CBB2001 (MeSH C577235)
